nucleoside-diphosphate kinase (Nucleoside diphosphate kinase 1, NDK1, UniProt P39207)

Organism: Arabidopsis thaliana
Cofactors: Magnesium
EC: 2.7.4.6

Reactions catalysed:
dCDP + Adenosine triphosphate => dCTP + Adenosine diphosphate
dTDP + Adenosine triphosphate => Thymidine 5'-triphosphate + Adenosine diphosphate

Function:
Major role in the synthesis of nucleoside triphosphates other than ATP. The ATP gamma phosphate is transferred to the NDP beta phosphate via a ping-pong mechanism, using a phosphorylated active-site intermediate. Plays a role in response to reactive oxygen species (ROS) stress.